yeast-GEM: Glycosylphosphatidylinositol (gpi)-anchor biosynthesis
Organism: Saccharomyces cerevisiae S288C
9 reactions and 16 genes.

1. GPI-anchor assembly, step 2, EC 3.5.1.89
   6-(N-acetyl-alpha-D-glucosaminyl)-1-phosphatidyl-1D-myo-inositol + H2O <=> 6-(alpha-D-glucosaminyl)-1-phosphatidyl-1D-myo-inositol + acetate + H+  (endoplasmic reticulum)
   Genes: GPI12
   Evidence: PMID 10085243
   KEGG R05917; MetaNetX MNXR95257
   Note: alternative MetaNetX ID MNXR95258 (PR #220) | KEGG ID curated (PR #220)

2. acylation of GPI inositol at 2 position, GPI-anchor assembly, step 3, EC 2.3.-.-
   6-(alpha-D-glucosaminyl)-1-phosphatidyl-1D-myo-inositol + palmitoyl-CoA <=> 6-(alpha-D-glucosaminyl)-O-acyl-1-phosphatidyl-1D-myo-inositol + CoA  (endoplasmic reticulum)
   Genes: GWT1
   Evidence: PMID 12714589

3. GPI-anchor assembly, step 5, EC 2.4.1.-
   6-(alpha-D-glucosaminyl)-O-acyl-1-phosphatidyl-1D-myo-inositol + dolichyl D-mannosyl phosphate <=> 6-O-[alpha-D-mannosyl-(1->4)-alpha-D-glucosaminyl]-O-acyl-1-phosphatidyl-1D-myo-inositol + dolichyl phosphate  (endoplasmic reticulum)
   Genes: PBN1 and GPI14
   Evidence: PMID 11102867

4. GPI-anchor assembly, step 6, EC 2.-.-.-
   6-O-[alpha-D-mannosyl-(1->4)-alpha-D-glucosaminyl]-O-acyl-1-phosphatidyl-1D-myo-inositol + phosphatidylethanolamine backbone <=> 6-O-{2-O-[(2-aminoethyl)phosphoryl]-alpha-D-mannosyl-(1->4)-alpha-D-glucosaminyl}-O-acyl-1-phosphatidyl-1D-myo-inositol  (endoplasmic reticulum)
   Genes: MCD4
   Evidence: PMID 11102867

5. GPI-anchor assembly, step 7, EC 2.4.1.-
   6-O-{2-O-[(2-aminoethyl)phosphoryl]-alpha-D-mannosyl-(1->4)-alpha-D-glucosaminyl}-O-acyl-1-phosphatidyl-1D-myo-inositol + dolichyl D-mannosyl phosphate <=> 6-O-{alpha-D-mannosyl-(1->6)-2-O-[(2-aminoethyl)phosphoryl]-alpha-D-mannosyl-(1->4)-alpha-D-glucosaminyl}-O-acyl-1-phosphatidyl-1D-myo-inositol + dolichyl phosphate  (endoplasmic reticulum)
   Genes: GPI18
   Evidence: PMID 15623507

6. GPI-anchor assembly, step 8, EC 2.4.1.-
   6-O-{alpha-D-mannosyl-(1->6)-2-O-[(2-aminoethyl)phosphoryl]-alpha-D-mannosyl-(1->4)-alpha-D-glucosaminyl}-O-acyl-1-phosphatidyl-1D-myo-inositol + dolichyl D-mannosyl phosphate <=> 6-O-{alpha-D-mannosyl-(1->2)-alpha-D-mannosyl-(1->6)-2-O-[(2-aminoethyl)phosphoryl]-alpha-D-mannosyl-(1->4)-alpha-D-glucosaminyl}-O-acyl-1-phosphatidyl-1D-myo-inositol  (endoplasmic reticulum)
   Genes: GPI10
   Evidence: PMID 11102867

7. GPI-anchor assembly, step 9, EC 2.-.-.-
   6-O-{alpha-D-mannosyl-(1->2)-alpha-D-mannosyl-(1->6)-2-O-[(2-aminoethyl)phosphoryl]-alpha-D-mannosyl-(1->4)-alpha-D-glucosaminyl}-O-acyl-1-phosphatidyl-1D-myo-inositol + phosphatidylethanolamine backbone <=> 6-[6-(2-aminoethylphosphoryl)-alpha-mannosyl-(1->6)-2-(2-aminoethylphosphoryl)-alpha-mannosyl-(1->6)-alpha-2-(2-aminoethylphosphoryl)mannosyl-(1->4)-alpha-glucosaminyl]-O-acyl-1-phosphatidyl-1D-myo-inositol + diglyceride backbone  (endoplasmic reticulum)
   Genes: GPI11 or GPI13
   Evidence: PMID 10793139

8. GPI mannosyltransferase 4 (EC 2.4.1.-) (GPI mannosyltransferase IV) (GPI-MT-IV)
   dolichyl D-mannosyl phosphate + G00149 <=> dolichyl phosphate + G00140  (endoplasmic reticulum)
   Genes: SMP3
   KEGG R07129; MetaNetX MNXR110833
   Note: added after new annotation (PR #142)

9. Phosphatidylinositol N-acetylglucosaminyltransferase subunit GPI19 (GPI-GlcNAc transferase complex subunit GPI19) (GPI-GnT subunit GPI19) (EC 2.4.1.198)
   UDP-N-acetyl-alpha-D-glucosamine + 1-phosphatidyl-1D-myo-inositol <=> H+ + UDP + G00143  (endoplasmic reticulum)
   Genes: GPI19 and GPI1 and GPI15 and GPI2 and SPT14 and ERI1
   KEGG R05916; MetaNetX MNXR109940
   Note: added after new annotation (PR #142)

Genes: GWT1, GPI12, PBN1, GPI14, MCD4, GPI18, GPI10, GPI11, GPI13, GPI19, GPI1, GPI15, GPI2, SPT14, ERI1, SMP3